A lipid-related gene of Rattus norvegicus (LIPID MAPS Proteome Database).

EC Number: 3.1.2.-
Summary: mouse homolog displays preferential activity on zwitterionic lysophospholipid substrates; mouse and rat homolog share the Gly-X-Ser-X-Gly esterase/lipase consensus sequence [RGD, Feb 2006]
Catalytic Activity: Palmitoyl-protein + H(2)O = palmitate + protein.
Function: May hydrolyze fatty acids from S-acylated cysteine residues in proteins such as trimeric G alpha proteins or HRAS (By similarity). Has lysophospholipase activity. Deacylates GAP43 (By similarity)
Similarity: Belongs to the AB hydrolase superfamily. AB hydrolase 2 family
Subcellular Location: Cytoplasm .
KEGG pathways: Glycerophospholipid metabolism
GO function: hydrolase activity (IEA)
GO process: fatty acid metabolic process (IEA)
GO component: cytoplasm (IEA); extracellular vesicular exosome (IEA)
Domains: Alpha/Beta hydrolase fold; Phospholipase/carboxylesterase/thioesterase

Name of this entry: Lypla2, lysophospholipase II (Rattus norvegicus).